Pathway figure: Crosstalk between Autophagy and Apoptosis
Paper: Crosstalk between Autophagy and Apoptosis: Potential and Emerging Therapeutic Targets for Cardiac Diseases. Meng Li, et al. Int J Mol Sci. 2016 Mar;17(3):332. PMC4813194, Figure 3

Caption: Crosstalk between Autophagy and Apoptosis. Bcl-2/Beclin-1: The interaction between the anti-apoptotic protein Bcl-2 and the autophagy protein Beclin-1 is essential to regulate the switch between autophagy and apoptosis. Bcl-2 binds to Beclin-1 and segregates Beclin-1 away from class III PI3K, leading to an inhibition of autophagic response. Atgs: Atg12 has a dual function of participating in autophagy and apoptosis, which connects both of the processes. Non-conjugated Atg12 can bind to Bcl-2 through a unique BH3-like motif, which positively regulates mitochondrial apoptosis. Caspases: caspases, a family of cysteine proteases, are both the initiators and effectors participating in apoptotic cascades. Caspase-3 can cleave Beclin-1 and inhibit autophagy. Caspase-6 can cleave Atg3, Atg5 and Beclin-1, which regulates autophagy. Caspase-9 can promote the Atg7-dependent formation of autophagosomal LC3-II and autophagic activity. p53: In nucleus, p53 promotes the expression of pro-apoptotic proteins (such as Bax, Bid, PUMA, and Noxa), which triggers the intrinsic apoptotic pathway; in cytoplasm, p53 increases the expression of TRAIL receptor and Fas receptor, causing the initiation of the extrinsic apoptotic pathway. p53 is also involved in the regulation of autophagy. Autophagy can be induced by transcriptional activation of DRAM, promoting autolysosome formation. DRAM seems to be a critical component of the network regulating p53-mediated apoptosis and autophagy. Cytoplasmic p53 suppresses autophagy by activating mTOR signaling. Under the nutrient deprivation condition, p53 post-transcriptionally downregulates LC3, which controls the autophagic flux and prevents the cells from ‘‘autophagic burst’’. FLIP: FLIP is an anti-apoptotic protein, suppressing the death receptor–mediated apoptosis. FLIP competes with LC3 for binding of Atg3 and inhibits LC3 lipidation, which suppresses autophagy. Red arrows indicate stimulatory inputs. Blue bars indicate inhibitory interactions. For clarity, some of the signaling connections between autophagy and apoptosis are not shown. See text for details.
